Ortholog: cadherin 17, LI cadherin
KEGG ortholog K06811
Symbol: CDH17

Pathways:
  Cadherin signaling (map04519)
  Gastric cancer (map05226)

Functional classification:
  KEGG Orthology (KO) > Brite Hierarchies > Protein families: signaling and cellular processes > Cell adhesion molecules
  Cell adhesion molecules > Cadherins > Major cadherins

Genes in model organisms:
  Homo sapiens (human): CDH17
  Mus musculus (house mouse): Cdh17
  Rattus norvegicus (rat): Cdh17
  Danio rerio (zebrafish): cdh17

References:
  Dantzig AH et al. Association of intestinal peptide transport with a protein related to the cadherin superfamily. Science 264:430-3 (1994) PMID:8153632
  Potter E et al. The cadherin-catenin system: implications for growth and differentiation of endocrine tissues. Endocr Rev 20:207-39 (1999) doi:10.1210/edrv.20.2.0362
